Type: protein family
Organism: Homo sapiens

Targets:
[this protein family] up-regulates LATS1 by binding. PMID 21084559
[this protein family] up-regulates the activity of LATS1/2 (protein family) by binding. PMID 21084559
[this protein family] up-regulates LATS2 by binding. PMID 21084559

Regulator: Mob1
Identifier: SIGNOR-PF42
Members: MOB1B, MOB1A